Reaction: H2O + Phenyl-alpha-D-N-acetylneuraminic acid <-> Phenol + N-Acetylneuraminate (SABIO-RK)

Micromonospora viridifaciens: exo-alpha-sialidase (EC 3.2.1.18), nedA (Q02834). Source: Bacterial and viral sialidases: contribution of the conserved active site glutamate to catalysis (PMID 22133027).
  H2O + Phenyl-alpha-D-N-acetylneuraminic acid => Phenol + N-Acetylneuraminate
  H2O + Phenyl-alpha-D-N-acetylneuraminic acid => N-Acetylneuraminate + Phenol
  values for mutant E260C, pH 5.25, 25.0 °C: Km(Phenyl-alpha-D-N-acetylneuraminic acid) 7.6e-06 M, kcat(Phenyl-alpha-D-N-acetylneuraminic acid) 0.113 s^-1, kcat/Km(Phenyl-alpha-D-N-acetylneuraminic acid) 1.5e+04 M^-1 s^-1
  values for mutant E260D, pH 5.25, 25.0 °C: kcat/Km(Phenyl-alpha-D-N-acetylneuraminic acid) 1.65e+04 M^-1 s^-1